MNXR153878: 2-hydroxycyclohepta-1,4,6-triene-1-carboxyl-CoA thioesterase

Reaction: 2-hydroxycyclohepta-1,4,6-triene-1-carboxylate (MNXM1091705) + CoA (MNXM727276) = 2-hydroxycyclohepta-1,4,6-triene-1-carboxyl-CoA (MNXM1091706) + H2O (WATER)
Not balanced or not checked.
Compounds:
- 2-hydroxycyclohepta-1,4,6-triene-1-carboxylate (MNXM1091705; biggM:2hptcl)
- CoA (MNXM727276; chebi:57287), C21H32N7O16P3S, charge -4, SMILES CC(C)(COP(=O)([O-])OP(=O)([O-])OC[C@H]1O[C@@H](N2C=NC3=C2N=CN=C3N)[C@H](O)[C@@H]1OP(=O)([O-])[O-])[C@@H](O)C(=O)NCCC(=O)NCCS
- 2-hydroxycyclohepta-1,4,6-triene-1-carboxyl-CoA (MNXM1091706; biggM:2hptcoa)
- H2O (WATER; mnx:WATER), H2O, charge 0, SMILES [H]O[H]

The same reaction in each source database:
- BiGG 2HPTCOAT (2-hydroxycyclohepta-1,4,6-triene-1-carboxyl-CoA thioesterase): Coenzyme A + 2-hydroxycyclohepta-1,4,6-triene-1-carboxylate = H2O H2O + 2-hydroxycyclohepta-1,4,6-triene-1-carboxyl-CoA
